Organism: Homo sapiens
Source: UbiBrowser, known E3 ligase substrates

Substrates (12):
- TNKS2 (tankyrase 2): PMID 21478859
- XRCC6 (X-ray repair cross complementing 6): PMID 21825151
- TNKS (tankyrase): PMID 21478859
- BLZF1 (basic leucine zipper nuclear factor 1): PMID 21478859
- AXIN2 (axin 2): PMID 21383061
- PARP1 (poly(ADP-ribose) polymerase 1): PMID 21825151
- CASC3 (CASC3 exon junction complex subunit): PMID 21478859
- AXIN1 (axin 1): PMID 21478859
- XRCC1 (X-ray repair cross complementing 1): PMID 21825151
- SH3BP5 (SH3 domain binding protein 5): PMID 34128958
- SH3BP5L (SH3 binding domain protein 5 like): PMID 34128958
- RNF146 (ring finger protein 146): PMID 21799911, 21825151

E3 family: RING
E3 ubiquitin ligase: RNF146 (ring finger protein 146)
